Reaction: NADH + hydroxyacetone + H(+) = (S)-propane-1,2-diol + NAD(+)
Mass and charge balanced.
Compounds:
- NADH (MNXM10; chebi:57945), C21H27N7O14P2, charge -2, SMILES NC(=O)C1=CN([C@@H]2O[C@H](COP(=O)([O-])OP(=O)([O-])OC[C@H]3O[C@@H](N4C=NC5=C4N=CN=C5N)[C@H](O)[C@@H]3O)[C@@H](O)[C@H]2O)C=CC1
- hydroxyacetone (MNXM1744; chebi:27957), C3H6O2, charge 0, SMILES CC(=O)CO
- H(+) (MNXM1; mnx:PROTON), H, charge 1, SMILES [H+]
- (S)-propane-1,2-diol (MNXM1255; chebi:29002), C3H8O2, charge 0, SMILES C[C@H](O)CO
- NAD(+) (MNXM8; chebi:57540), C21H26N7O14P2, charge -1, SMILES NC(=O)C1=CC=C[N+]([C@@H]2O[C@H](COP(=O)([O-])OP(=O)([O-])OC[C@H]3O[C@@H](N4C=NC5=C4N=CN=C5N)[C@H](O)[C@@H]3O)[C@@H](O)[C@H]2O)=C1

The same reaction in each source database:
- MetaCyc: (S)-propane-1,2-diol + NAD+ <=> hydroxyacetone + NADH + H+
- Rhea: hydroxyacetone + NADH + H(+) = (S)-propane-1,2-diol + NAD(+)
- ModelSEED: NAD + (S)-Propane-1,2-diol = NADH + H+ + Acetol
- ModelSEED: NADH + H+ + Acetol = NAD + (S)-Propane-1,2-diol

Names: RXN-8632.c; RXN-8632; rxn1370_p

Source identifiers: MetaCyc RXN-8632, Rhea 28667, ModelSEED rxn25047, ModelSEED rxn33305
MetaNetX MNXR122408
